HCH_03332 regulon
Hahella chejuensis KCTC 2396, RegPrecise 3

Regulator family: GntR/MocR
Regulator locus tag: HCH_03332
Regulog: HCH_03332 - Oceanospirillales/Alteromonadales
Regulator type: Transcription factor
Size: 3 genes in 1 operons
Method: comparative genomics reconstruction; positions are relative to the first gene's start codon

Regulated operons:
Operon PF02525-PF00578-COG4232
  Site: CTATGTCCTACC-(12)-TTTTGTACCCTT-(2)-AGTACGTCATTT at -246 (score 10.6)
  PF02525 (HCH_03333): FMN-dependent NADH-azoreductase
  PF00578 (HCH_03334): AhpC/TSA family protein
  COG4232 (HCH_03335): putative thiol:disulfide interchange protein
